References for The Maintenance of Mitochondrial Morphology (MMM) Family (TC 9.A.58)

Alva, V. and A.N. Lupas. (2016). The TULIP superfamily of eukaryotic lipid-binding proteins as a mediator of lipid sensing and transport. Biochim. Biophys. Acta. [Epub: Ahead of Print]
Boldogh, I., N. Vojtov, S. Karmon, and L.A. Pon. (1998). Interaction between mitochondria and the actin cytoskeleton in budding yeast requires two integral mitochondrial outer membrane proteins, Mmm1p and Mdm10p. J. Cell Biol. 141: 1371-1381.
Burgess, S.M., M. Delannoy, and R.E. Jensen. (1994). MMM1 encodes a mitochondrial outer membrane protein essential for establishing and maintaining the structure of yeast mitochondria. J. Cell Biol. 126: 1375-1391.
Hobbs, A.E., M. Srinivasan, J.M. McCaffery, and R.E. Jensen. (2001). Mmm1p, a mitochondrial outer membrane protein, is connected to mitochondrial DNA (mtDNA) nucleoids and required for mtDNA stability. J. Cell Biol. 152: 401-410.
Kornmann, B., E. Currie, S.R. Collins, M. Schuldiner, J. Nunnari, J.S. Weissman, and P. Walter. (2009). An ER-mitochondria tethering complex revealed by a synthetic biology screen. Science 325: 477-481.
Meisinger, C., S. Pfannschmidt, M. Rissler, D. Milenkovic, T. Becker, D. Stojanovski, M.J. Youngman, R.E. Jensen, A. Chacinska, B. Guiard, N. Pfanner, and N. Wiedemann. (2007). The morphology proteins Mdm12/Mmm1 function in the major β-barrel assembly pathway of mitochondria. EMBO. J. 26: 2229-2239.